PFN1
Type: protein
Organism: Homo sapiens
Identifier: P07737
Protein name: Profilin-1

Curated causal relations that act on it:
1. RHOA (Transforming protein RhoA) up-regulates the activity of PFN1.
  Evidence (PMID 22820501; Homo sapiens, MDA-MB-231 cell): We find that the small GTPase Rho regulates R-cadherin adherens junction formation via Dia1 (also known as p140mDia) and profilin-1-mediated signaling pathway. The role played by Rho in regulating R-cadherin is underscored by the fact that constitutively active RhoA(Q63L) induces R-cadherin junction formation in MDA-MB-231 cells. Data presented thus far demonstrated that Rho, Dia1, and profilin-1 were required for R-cadherin junction formation in N480 cells.
2. PPP1CA (Serine/threonine-protein phosphatase PP1-alpha catalytic subunit) up-regulates PFN1 by dephosphorylation at Ser138 (MASHLRRsQY).
  Evidence (PMID 22479341; Homo sapiens): Knockdown of the catalytic subunit of pp1 (pp1c_), but not pp2a (pp2ac_), increased ps137-pfn1 levels. Pp1c_ binds pfn1 in cultured cells, and this interaction was increased by a phosphomimetic mutation of pfn1 at ser-137 (s137d). Together, these data define pp1 as the principal phosphatase for ser-137 of pfn1
3. ROCK1 (Rho-associated protein kinase 1) down-regulates PFN1 by phosphorylation at Ser138 (MASHLRRsQY).
  Evidence (PMID 22479341; Homo sapiens): We previously identified pfn1 as a huntingtin aggregation inhibitor, and others have implicated it as a tumor-suppressor. Rho-associated kinase (rock) directly phosphorylates pfn1 at ser-137 to prevent its binding to polyproline sequences. This negatively regulates its anti-aggregation activity.